MNXR118051: 3-hydroxyretinol isomerase

Reaction: an 11-cis-3-hydroxyretinol-[retinoid-binding protein] = an all-trans-3-hydroxyretinol-[retinoid-binding protein]
Not balanced or not checked.
Compounds:
- an 11-cis-3-hydroxyretinol-[retinoid-binding protein] (MNXM97446; metacycM:11-cis-3-hydroxyretinol-RBPs), C20H30O2*, charge 0, SMILES [*]~OC/C=C(C)/C=C\C=C(C)\C=C\C1=C(C)CC(O)CC1(C)C
- an all-trans-3-hydroxyretinol-[retinoid-binding protein] (MNXM97448; metacycM:All-trans-3-hydroxyretinol-RBPs), C20H30O2*, charge 0, SMILES [*]~OC/C=C(C)/C=C/C=C(C)/C=C/C1=C(C)CC(O)CC1(C)C
EC numbers: 5.3.3; 5.3.3.-

The same reaction in each source database:
- MetaCyc RXN-13368 (3-hydroxyretinol isomerase): an all-trans-3-hydroxyretinol-[retinoid-binding protein] => an 11-cis-3-hydroxyretinol-[retinoid-binding protein]
- ModelSEED rxn23625 (3-hydroxyretinol isomerase; RXN-13368.c): All-trans-3-hydroxyretinol-RBPs = 11-cis-3-hydroxyretinol-RBPs
